Adamts15 (MGI:MGI:2449569)
Organism: Mus musculus
Type: Gene Ontology causal activity model

Annotated activities:
- Adamts15 has endopeptidase activity [PMID 24220035]
- Adamts15 has extracellular matrix binding [PMID 24220035]
- Adamts15 has heparin binding [PMID 24220035]
Other statements:
- Adamts15 (located in cell surface) [PMID 24220035]
- Adamts15 (located in extracellular region) [PMID 24220035]